Reaction: 1-16:1(9Z)-2-lysophosphatidylcholine (MNXM1091650) + (5Z,8Z,11Z,14Z)-eicosatetraenoyl-CoA (MNXM1104493) = Phosphatidylcholine(16:1(9Z)/20:4(5Z,8Z,11Z,14Z)) (MNXM1093743) + CoA (MNXM727276)
Not balanced or not checked.
Compounds:
- 1-16:1(9Z)-2-lysophosphatidylcholine (MNXM1091650; biggM:1agpc161)
- (5Z,8Z,11Z,14Z)-eicosatetraenoyl-CoA (MNXM1104493; chebi:57368), C41H62N7O17P3S, charge -4, SMILES CCCCC/C=C\C/C=C\C/C=C\C/C=C\CCCC(=O)SCCNC(=O)CCNC(=O)[C@H](O)C(C)(C)COP(=O)([O-])OP(=O)([O-])OC[C@H]1O[C@@H](N2C=NC3=C2N=CN=C3N)[C@H](O)[C@@H]1OP(=O)([O-])[O-]
- Phosphatidylcholine(16:1(9Z)/20:4(5Z,8Z,11Z,14Z)) (MNXM1093743; biggM:pc1619Z204n6)
- CoA (MNXM727276; chebi:57287), C21H32N7O16P3S, charge -4, SMILES CC(C)(COP(=O)([O-])OP(=O)([O-])OC[C@H]1O[C@@H](N2C=NC3=C2N=CN=C3N)[C@H](O)[C@@H]1OP(=O)([O-])[O-])[C@@H](O)C(=O)NCCC(=O)NCCS

The same reaction in each source database:
- BiGG: Coenzyme A + Phosphatidylcholine(16:1(9Z)/20:4(5Z,8Z,11Z,14Z)) = C20:4-CoA + 1-16:1(9Z)-2-lysophosphatidylcholine

Names: 2-lysophosphatidylcholine O-acyl transferase (16:1(9Z)/20:4(5Z,8Z,11Z,14Z))

Source identifiers: BiGG LPCAT_HDE_ARA_sn2_c
MetaNetX MNXR159258
